a (3R)-3-hydroxydodecanoyl-[acp domain within a fatty acid synthase] (cpd48912) in ModelSEED biochemistry

formula C26H48N3O10PR2S, charge 0; SMILES *[NH2+][C@@H](COP(=O)([O-])OCC(C)(C)[C@@H](O)C(=O)NCCC(=O)NCCSC(=O)C[C@H](O)CCCCCCCCC)C(*)=O

MetaCyc R-3-hydroxydodecanoyl-TYPE-I-FAS-ACPs

Consumed in:
- NADP + a (3R)-3-hydroxydodecanoyl-[acp domain within a fatty acid synthase] <=> NADPH + H+ + a 3-oxododecanoyl-[acp domain within a fatty acid synthase] (rxn57454)
- a (3R)-3-hydroxydodecanoyl-[acp domain within a fatty acid synthase] <=> H2O + a (2E)-dodec-2-enoyl-[acp domain within a fatty acid synthase] (rxn57737)